Candidate Homo sapiens genes, from OCR of the figure and alias matching: TLR3, TLR7, MYD88, EIF2A, TRADD, FADD, TRAF6, TRAF3, IRF3, IRF7

Caption: The intracellular signaling pathways induced by Theiler’s murine encephalomyelitis virus: Detection of dsRNA by TLR3 and ssRNA by TLR7 in endosomes leads to the recruitment of TRIF and MyD88, which interact with TRAF3 and TRAF6 to trigger MAPK, NF-κB, and IRF signaling. This results in transcription of the pro-inflammatory cytokines IL1, IL6, and TNFα as well as antiviral IFNα/β. Viral dsRNA in the cytoplasm is recognized by MDA5, which activates IPS-1 to initiate IRF signaling via TRAF3. Moreover, MDA5 triggers NF-κB signaling via TRADD and FADD as well as caspase-8. NF-κB signaling can also be induced by PKR, which is activated by binding to cytoplasmic dsRNA. In addition, PKR phosphorylates eIF2α to inhibit mRNA and viral RNA translation and thus virus replication. Finally, caspase-8 can cleave the inhibitory N-terminus of PKR to activate this antiviral protein, whose expression is stimulated by IFNα/β. Only selected pathway members are shown due to simplification. Solid arrows indicate activation while “T” indicates inhibition.
Paper: Facets of Theiler’s Murine Encephalomyelitis Virus-Induced Diseases: An Update. Ingo Gerhauser, et al. Int J Mol Sci. 2019 Jan;20(2):448. PMC6358740, Figure 6
Pathway figure: Facets of Theiler’s Murine Encephalomyelitis Virus-Induced Diseases: An Update.
